Reaction: H2O + O2 + Dopamine <-> NH3 + H2O2 + 3,4-Dihydroxyphenylacetaldehyde (SABIO-RK)
Pathways: Biosynthesis of secondary metabolites; Isoquinoline alkaloid biosynthesis; Metabolic pathways; Tyrosine metabolism
KEGG Reaction: R04300
MetaNetX Reaction: MNXR94989
Rhea Reaction: 27946
MetaCyc Reaction: RXN6666-4